ethyl ferulate
organism not stated, Comparative Toxicogenomics Database, MeSH C099085

Interactions in context:
- [zinc protoporphyrin results in decreased activity of HMOX1 protein] which results in decreased susceptibility to ethyl ferulate (PMID 15345140)
